Tissue remodeling
Organism: Homo sapiens
Source: UniProt keyword, keyword

Members (4):
- CSPG4, IL23A, PLG, THBS4